Organism: Homo sapiens
Category: Metabolite Pathway / Metabolic

Compounds and other labels in the diagram:
Amino acids; Protein

Pathway: Burlulipase Drug Metabolism (SMP0129113)